Lox (MGI:MGI:96817)
GO-CAM causal activity model. Organism: Mus musculus.

Annotated activities:
- Lox acts causally upstream of or within regulation of bone development [mutant phenotype: PMID 21665949]
- Lox acts causally upstream of or within blood vessel development (occurs in dorsal aorta) [mutant phenotype: PMID 12417550]
- Lox acts causally upstream of or within regulation of striated muscle tissue development [mutant phenotype: PMID 25715398]
- Lox acts causally upstream of or within elastic fiber assembly [mutant phenotype: PMID 23413430]
- Lox acts causally upstream of or within osteoblast differentiation [mutant phenotype: PMID 19458888]
- Lox acts causally upstream of or within elastic fiber assembly (occurs in left lung alveolar duct) [mutant phenotype: PMID 12417550, PMID 16192629]
- Lox acts causally upstream of or within regulation of receptor binding [sequence orthology: PMID 18586678]
- Lox acts causally upstream of or within regulation of platelet-derived growth factor receptor-beta signaling pathway [mutant phenotype: PMID 21665949]
- Lox acts causally upstream of or within negative regulation of phosphatidylinositol 3-kinase/protein kinase B signal transduction [mutant phenotype: PMID 28538980]
- Lox acts causally upstream of or within obsolete cellular response to organic substance [direct assay: PMID 28800626]
- Lox acts causally upstream of or within platelet-derived growth factor receptor-beta signaling pathway [sequence orthology: PMID 18586678]
- Lox acts causally upstream of or within regulation of megakaryocyte differentiation [mutant phenotype: PMID 21665949]
- Lox acts causally upstream of or within elastic fiber assembly (occurs in aorta) [mutant phenotype: PMID 12417550]
- Lox acts causally upstream of or within regulation of transforming growth factor beta receptor signaling pathway [mutant phenotype: PMID 25715398]
- Lox acts causally upstream of or within DNA biosynthetic process [mutant phenotype: PMID 19458888]
- Lox acts causally upstream of or within elastic fiber assembly (occurs in elbow skin) [mutant phenotype: PMID 12417550]
- Lox acts causally upstream of or within heart development [mutant phenotype: PMID 25807483]
- Lox acts causally upstream of or within ascending aorta development [mutant phenotype: PMID 28550176]
- Lox acts causally upstream of or within regulation of gene expression [mutant phenotype: PMID 28285904]
- Lox acts causally upstream of or within muscle cell cellular homeostasis [genetic interaction: PMID 25715398]
- Lox acts causally upstream of or within blood vessel development (occurs in aorta) [mutant phenotype: PMID 12417550]
- Lox acts causally upstream of or within aorta development [mutant phenotype: PMID 25807483]
- Lox acts causally upstream of or within muscle cell development [mutant phenotype: PMID 25715398]
- Lox acts causally upstream of or within cell chemotaxis [mutant phenotype: PMID 18586678]
- Lox acts causally upstream of or within protein oxidation [sequence orthology: PMID 18586678]
- Lox acts causally upstream of or within connective tissue development [genetic interaction: PMID 25715398]
- Lox acts causally upstream of or within lung development (results in development of left lung alveolus) [mutant phenotype: PMID 16192629]
- Lox acts causally upstream of or within descending aorta development [mutant phenotype: PMID 28550176]
- Lox acts causally upstream of or within cellular response to chemokine [mutant phenotype: PMID 18586678]
- Lox acts causally upstream of or within regulation of apoptotic process [mutant phenotype: PMID 28538980]
- Lox acts causally upstream of or within elastic fiber assembly (occurs in left lung alveolus) [mutant phenotype: PMID 12417550, PMID 16192629]
- Lox acts causally upstream of or within collagen fibril organization [mutant phenotype: PMID 26700732]
- Lox acts causally upstream of or within bone mineralization [mutant phenotype: PMID 19458888]
- Lox acts causally upstream of or within lung development (results in development of left lung alveolar duct) [mutant phenotype: PMID 16192629]
- Lox acts causally upstream of or within regulation of protein phosphorylation [mutant phenotype: PMID 18835815]
- Lox has protein binding; input Eln [physical interaction: PMID 16251195]
- Lox has protein binding; input Efemp2 [physical interaction: PMID 19855011]
- Lox has protein binding; input Lox [physical interaction: PMID 18835815]
- Lox has protein-lysine 6-oxidase activity; occurs in skin [direct assay: PMID 14140, PMID 20889]
- Lox has protein-lysine 6-oxidase activity; occurs in fibroblast [direct assay: PMID 16192629, PMID 20889]
- Lox has protein-lysine 6-oxidase activity; occurs in brainstem [direct assay: PMID 14741400]
- Lox has protein-lysine 6-oxidase activity; occurs in aorta; occurs in vascular associated smooth muscle cell [direct assay: PMID 16192629]
Other statements:
- Lox (located in extracellular matrix (part of submandibular gland)) [direct assay: PMID 9382709]
- Lox (located in extracellular matrix) [direct assay: PMID 25715398]
- Lox (part of collagen trimer) [direct assay: PMID 7901452]